SynGO synapse annotation of Drd2
GO-CAM causal activity model. Organism: Mus musculus.
Rationale: Fig.2: "Expression profiles of dopamine receptors in the striatum" - "In MSNs, the density of cell membrane-attached metal particles for D1R and D2R was comparably high in the soma, dendritic shaft, and dendritic spines (Fig. 2 A-C). In the neuropil, weak immunolabeling for D1R and D2R was also observed in terminals forming symmetric-but not asymmetric-synapses (Fig. 2C)." - Based on the known transmembrane topology of the protein, the "integral component of ... membrane" term was chosen.. Experimental description: "The dorsolateral portion of the striatum in adult male C57BL/6N, NL2-KO (Jackson Laboratory), CAST-KO (43), D1R-KO (44), and D2R-KO (45) mice (1-3 mo of age) was analyzed. "
Gene products: Drd2

Annotated activities:
1. activity of Drd2 [PMID 27035941]
   occurs in: presynaptic membrane (part of GABA-ergic synapse (part of striatum)) [PMID 27035941]